SBML model, repository matthiaskoenig/sbmlutils: 3D-BaseModel +Noise+Adaptation-PLOS2012.ode

XPP model
This model was converted from XPP ode format to SBML using sbmlutils-0.1.5a6.
# from Rho and Prescott, PLoS Comput Biol 2012 # to be run in XPP # 2-D model plus noise (to get oscillations near the bifurcation) and adaptation (to getting bursting) (see Figs 3-5)
# DIFFERENTIAL EQUATIONS
dv/dt = (Istim+sqrt(Qi)*ni-gna*minf(V)*(V-Vna)-gk*w*(V-VK)-gl*(V-Vl)-gadapt*z*(v-VK))/cap dw/dt = phi_w*(winf(V)-w)/tauw(V) dz/dt = (1/(1+exp((beta_z-v)/gamma_z))-z)/tauz
# TO IMPLEMENT NOISE wiener ni param Qi=1 # noise amplitude is adjusted by varying Qi. Remove noise by setting to 0
# FUNCTIONS AND PARAMETERS
minf(v)=.5*(1+tanh((v-beta_m)/gamma_m)) winf(v)=.5*(1+tanh((v-beta_w)/gamma_w))
tauw(v)=1/cosh((v-beta_w)/(2*gamma_w))
param Istim=0 param vna=50,vk=-100,vl=-70 param gk=20,gl=2,gna=20 param beta_m=-1.2,gamma_m=18 param beta_w=-13,gamma_w=10 # beta_w = -21 for transient spiking; beta_w = -13 for repetitive spiking param phi_w=.15 param cap=2
param gadapt=0.5,tauz=300,beta_z=0,gamma_z=4 # this implements a spike-dependent form of adaptation... activated only as V crosses 0 mV
# INITIAL CONDITIONS V(0)=-70 w(0)=0.000025 z(0)=0
# ALWAYS USE EULER! - Actually this is only true for noise @ total=10000,dt=.05,xlo=-100,xhi=60,ylo=-.125,yhi=.6,xp=v,yp=w @ meth=euler @ MAXSTOR=1000000,bounds=10000
done
This file has been produced by sbmlutils.
Copyright © 2017 Matthias Koenig
Redistribution and use of any part of this model, with or without modification, are permitted provided that the following conditions are met:
Redistributions of this SBML file must retain the above copyright notice, this list of conditions and the following disclaimer.
Redistributions in a different form must reproduce the above copyright notice, this list of conditions and the following disclaimer in the documentation and/or other materials provided with the distribution.


Rules and equations
- (variable not named in the file) = (Istim + sqrt(Qi) * ni - gna * minf(V) * (V - Vna) - gk * w * (V - VK) - gl * (V - Vl) - gadapt * z * (v - VK)) / cap
- (variable not named in the file) = phi_w * (winf(V) - w) / tauw(V)
- (variable not named in the file) = (1 / (1 + exp((beta_z - v) / gamma_z)) - z) / tauz
- (variable not named in the file) = 0.5 * (1 + tanh((v - beta_m) / gamma_m))
- (variable not named in the file) = 0.5 * (1 + tanh((v - beta_w) / gamma_w))
- (variable not named in the file) = 1 / cosh((v - beta_w) / (2 * gamma_w))

Functions
- max(x, y) = {x if x > y; otherwise y}
- min(x, y) = {x if x < y; otherwise y}
- heav(x) = {0 if x < 0; 1 if x > 0}

Parameters
ni = 0; Qi = 1; Istim = 0; vna = 50; vk = -100; vl = -70; gk = 20; gl = 2; gna = 20; beta_m = -1.2; gamma_m = 18; beta_w = -13
gamma_w = 10; phi_w = 0.15; cap = 2; gadapt = 0.5; tauz = 300; beta_z = 0; gamma_z = 4; V = -70; w = 2.5e-05; z = 0